Reaction: CYP73A1 + 1-Methyl-2-naphthoic acid <-> Enzyme-inhibitor complex (SABIO-RK)

Helianthus tuberosus: trans-cinnamate 4-monooxygenase (EC 1.14.14.91), CYP73A1 (Q04468). Source: Design of fluorescent substrates and potent inhibitors of CYP73As, P450s that catalyze 4-hydroxylation of cinnamic acid in higher plants (PMID 9398253).
  - 1-Methyl-2-naphthoic acid + CYP73A1 => Enzyme-inhibitor complex; tissue tuber